Text mining of the figure suggests these Homo sapiens genes: GRB2, KRAS, MTOR, RALGDS

Caption: Overview of the KRAS signaling pathway highlighting major downstream cascades (RAF–MEK–ERK, PI3K–AKT–mTOR, RalGDS) and the sites targeted by current inhibitors, including G12C covalent blockers (sotorasib, adagrasib) and upstream modulators (SHP2 and SOS1 inhibitors). Created in BioRender (2025): https://BioRender.com/qgwxh8b
Paper: Advances and Challenges in KRAS Mutation Detection and Clinical Implications. Maryam Sadat Mirlohi, et al. Cancers (Basel). 2026 Jan;18(1). PMC12785075, F2
Pathway figure: Advances and Challenges in KRAS Mutation Detection and Clinical Implications
